ASAH1 (Homo sapiens): relations recorded in Recon X
Pathway Commons derived these pairs by rule from the database's reactions. Any PMIDs belong to those reactions, and may not test the pair.

ASAH1 catalyses a step that follows the step catalysed by GALC [PMID 2717620, 7601472, 7744740, 7852280, 8281145, 8399327 and 6 more]; GBA1 [PMID 3456607, 7744740, 8889578, 8955159, 10406958, 10781797 and 5 more]; SMPD3 [PMID 8955159, 10395296, 10823942, 12154098, 12566438, 12866359 and 1 more].
ASAH1 catalyses a step that precedes the step catalysed by GALC [PMID 8281145, 8955159].
ASAH1 controls consumption of N-acylsphingosine [PMID 8955159].
ASAH1 controls production of sphingosine(1+) [PMID 8955159].